Glycan: (Gal)4 (GlcNAc)6 (LFuc)2 (Man)3 (Neu5Ac)4
KEGG glycan G05226

[Properties]
- Mass: 3829.5
- Composition: (Gal)4 (GlcNAc)6 (LFuc)2 (Man)3 (Neu5Ac)4

[Cross-references]
- CCSD
- GlyTouCan: G80200DN
- JCGGDB: JCGG-STR011506
